Igfbp2 (MGI:MGI:96437)
GO-CAM causal activity model. Organism: Mus musculus.

Annotated activities:
- Igfbp2 has insulin-like growth factor binding; input Igf1 [physical interaction: PMID 7679139]
Other statements:
- Igfbp2 (located in extracellular region (part of serum)) [direct assay: PMID 7510770]